Reactions and enzymes of one metabolic pathway
- thiosulfate dehydrogenase (quinone) (EC 1.8.5.2): thiosulfate + quinone = tetrathionate + quinol
   note: natural substrates
   ids: MetaCyc 1.8.5.2-RXN
-  (EC 2.8.1): [DsrE3A thiosulfate-carrier protein]-L-cysteine + tetrathionate + oxidized electron carrier = [DsrE3A thiosulfate-carrier protein]-L-cysteine-S-thiosulfonate + reduced two electron carrier
   note: natural substrates, generic, protein
   ids: MetaCyc RXN-16432
- no enzyme assigned: [TusA]-L-cysteine-S-thiosulfonate + H2O + oxidized electron carrier = [TusA]-L-cysteine + sulfite + H+ + reduced two electron carrier
   note: natural substrates, generic
   ids: MetaCyc RXN-17802
-  (EC 2.8.1): [DsrE3A thiosulfate-carrier protein]-L-cysteine-S-thiosulfonate + [TusA]-L-cysteine = [TusA]-L-cysteine-S-thiosulfonate + [DsrE3A thiosulfate-carrier protein]-L-cysteine
   note: natural substrates, protein
   ids: MetaCyc RXN-16433
Gene names in square brackets are Swiss-Prot proteins with that EC number.

Pathway: thiosulfate oxidation II (via tetrathionate) (MetaCyc pathway; reactions matched in BKMS-react)